MNXR150366: hexahomomethionine:2-oxo-acid aminotransferase

Reaction: an L-alpha-amino acid + 2-Oxo-10-methylthiodecanoic acid = 2-Oxo acid + L-hexahomomethionine
Not balanced or not checked.
Compounds:
- an L-alpha-amino acid (MNXM381; chebi:59869), C2H4NO2*, charge 0, SMILES [*][C@H]([NH3+])C(=O)[O-]
- 2-Oxo-10-methylthiodecanoic acid (MNXM5486; chebi:80977), C11H20O3S, charge 0, SMILES CSCCCCCCCCC(=O)C(=O)O
- 2-Oxo acid (MNXM730326; seedM:cpd11625), C2O3*, charge -1, SMILES [*]C(=O)C(=O)[O-]
- L-hexahomomethionine (MNXM730716; chebi:134636), C11H23NO2S, charge 0, SMILES CSCCCCCCCC[C@H]([NH3+])C(=O)[O-]
EC numbers: 2.6.1.-

The same reaction in each source database:
- ModelSEED rxn14055 (hexahomomethionine:2-oxo-acid aminotransferase; R08647): L-Amino acid + 10-Methylthio-2-decanoic acid = 2-Oxo acid + Hexahomomethionine
